Reaction: S-methyl-5'-thioadenosine + H(+) + norspermidine = S-adenosyl 3-(methylsulfanyl)propylamine + propane-1,3-diamine
Mass and charge balanced.
Compounds:
- S-methyl-5'-thioadenosine (MNXM1101977; chebi:17509), C11H15N5O3S, charge 0, SMILES CSC[C@H]1O[C@@H](N2C=NC3=C2N=CN=C3N)[C@H](O)[C@@H]1O
- H(+) (MNXM1; mnx:PROTON), H, charge 1, SMILES [H+]
- norspermidine (MNXM2217; chebi:57920), C6H20N3, charge 3, SMILES [NH3+]CCC[NH2+]CCC[NH3+]
- S-adenosyl 3-(methylsulfanyl)propylamine (MNXM1103325; chebi:57443), C14H24N6O3S, charge 2, SMILES C[S+](CCC[NH3+])C[C@H]1O[C@@H](N2C=NC3=C(N)N=CN=C32)[C@H](O)[C@@H]1O
- propane-1,3-diamine (MNXM350; chebi:57484), C3H12N2, charge 2, SMILES [NH3+]CCC[NH3+]

The same reaction in each source database:
- KEGG: S-Adenosylmethioninamine + 1,3-Diaminopropane <=> 5'-Methylthioadenosine + Norspermidine + H+
- MetaCyc: propane-1,3-diamine + S-adenosyl 3-(methylsulfanyl)propylamine => norspermidine + H+ + S-methyl-5'-thioadenosine
- Rhea: S-adenosyl 3-(methylsulfanyl)propylamine + propane-1,3-diamine = norspermidine + S-methyl-5'-thioadenosine + H(+)
- SABIO-RK: 1,3-Diaminopropane + S-Adenosylmethioninamine = 5'-Deoxy-5'-(methylthio)adenosine + Bis(3-aminopropyl)amine
- ModelSEED: 1,3-Propanediamine + S-Adenosylmethioninamine = H+ + 5-Methylthioadenosine + Bis(3-aminopropyl)amine

Names: S-adenosylmethioninamine:propane-1,3-diamine 3-aminopropyltransferase; S-Adenosylmethioninamine:propane-1,3-diamine 3-aminopropyltransferase; 3-aminopropyltransferase; R03271; S-Adenosylmethioninamine:propane-1,3-diamine; sym-norspermidine synthase
EC numbers: 2.5.1.23 (sym-norspermidine synthase)
Source identifiers: KEGG R03271, MetaCyc SYM-NORSPERMIDINE-SYNTHASE-RXN, Rhea 23244, SABIO-RK 3092, ModelSEED rxn02343
MetaNetX MNXR108064
